Schematic view of the roles of S-PCNA and Srs2 in the rescue of stalled replication forks
Srs2 mediates PCNA-SUMO-dependent inhibition of DNA repair synthesis. Peter Burkovics, et al. EMBO J. 2013 Mar 6;32(5):742-755. PMC3594751, Figure 7

Schematic view of the roles of S-PCNA and Srs2 in the rescue of stalled replication forks. Left panel, monoubiquitination of PCNA on residue K164 promotes the Rad6/Rad18-dependent TLS pathway. Therefore, in the absence of Rad18 (boxed area) the cells become extremely sensitive to UV damage. On one hand, absence of ubiquitination no longer triggers the replacement of Polδ by Polη while on the other hand the unconjugated lysine K164 allows SUMOylation to recruit Srs2 that in turn dislodges either Polδ or Polη. This sensitivity is partially alleviated when Srs2 can no longer interact with S-PCNA (srs2ΔSIM). The dotted arrows indicate suboptimal processes. Right panel, polyubiquitination of PCNA results in error-free Rad5-dependent TS. Furthermore, Rad51 cooperates to promote TS regulated by the Ubc9-dependent SUMOylation pathway (TS/HR). SUMOylation of PCNA on residues K164 and K127 targets Srs2 to the replication fork to downregulate the HR pathway. As PCNA becomes increasingly SUMOylated, Srs2 is gradually concentrated at D-loops where it can block the further extension of repair synthesis and limit the extent of conversion tracts by releasing Polδ from its complex with S-PCNA. As a consequence, shorter stretches of DNA synthesis are easier to become destabilized through various activities therefore promoting NCO outcomes. Finally, Srs2 could also stimulate SDSA directly, thus lowering the risk of CO occurrence.

Text mining of the figure suggests these Homo sapiens genes: PCNA, RAD51, RAD18, POLN, SRS2, POLM
